Organism: Homo sapiens

Ligands in cell-cell communication lists:
L-Glutamine: listed by MEBOCOST; metabolite transporter; PMID 26724577

Receptor: SLC38A5
Protein name: Sodium-coupled neutral amino acid transporter 5